Organism: Bos taurus (Bovine)

Member: Alpha-(1,3)-fucosyltransferase 4, gene FUT4, UniProt Q8HZR3, EC 2.4.1.152
  a beta-D-galactosyl-(1->4)-N-acetyl-beta-D-glucosaminyl derivative + GDP-beta-L-fucose => a beta-D-galactosyl-(1->4)-[alpha-L-fucosyl-(1->3)]-N-acetyl-beta-D-glucosaminyl derivative + GDP + H(+) [RHEA:14257]
  an N-acetyl-alpha-neuraminyl-(2->3)-beta-D-galactosyl-(1->4)-N-acetyl-beta-D-glucosaminyl derivative + GDP-beta-L-fucose => an alpha-Neu5Ac-(2->3)-beta-D-Gal-(1->4)-[alpha-L-Fuc-(1->3)]-beta-D-GlcNAc derivative + GDP + H(+) [RHEA:56076]
  an alpha-Neu5Ac-(2->3)-beta-D-Gal-(1->4)-beta-D-GlcNAc-(1->3)-beta-D-Gal-(1->4)-beta-D-GlcNAc derivative + GDP-beta-L-fucose => an alpha-Neu5Ac-(2->3)-beta-D-Gal-(1->4)-beta-D-GlcNAc-(1->3)-beta-D-Gal-(1->4)-[alpha-L-Fuc-(1->3)]-beta-D-GlcNAc derivative + GDP + H(+) [RHEA:68044]
  an alpha-Neu5Ac-(2->3)-beta-D-Gal-(1->4)-beta-D-GlcNAc6S derivative + GDP-beta-L-fucose => an alpha-Neu5Ac-(2->3)-beta-D-Gal-(1->4)-[alpha-L-Fuc-(1->3)]-beta-D-GlcNAc6S derivative + GDP + H(+) [RHEA:62004]
  Location: Golgi apparatus, Golgi stack membrane; Single-pass type II membrane protein
  Evidence for the pathway: by similarity
Member: Alpha-(1,3)-fucosyltransferase 7, gene FUT7, UniProt G3MZR2, EC 2.4.1.-
  an N-acetyl-alpha-neuraminyl-(2->3)-beta-D-galactosyl-(1->4)-N-acetyl-beta-D-glucosaminyl derivative + GDP-beta-L-fucose => an alpha-Neu5Ac-(2->3)-beta-D-Gal-(1->4)-[alpha-L-Fuc-(1->3)]-beta-D-GlcNAc derivative + GDP + H(+) [RHEA:56076] PMID:22909383
  a neolactoside IV(3)-alpha-NeuAc-nLc4Cer + GDP-beta-L-fucose => a neolactoside IV(3)-alpha-NeuNAc,III(3)-alpha-Fuc-nLc4Cer + GDP + H(+) [RHEA:48392]
  a neolactoside VI(3)-alpha-NeuNAc-nLc6Cer + GDP-beta-L-fucose => a neolactoside VI(3)-alpha-NeuAc,V(3)-alphaFuc-nLc6Cer + GDP + H(+) [RHEA:48356]
  an alpha-Neu5Ac-(2->3)-beta-D-Gal-(1->4)-beta-D-GlcNAc-(1->3)-beta-D-Gal-(1->4)-[alpha-L-Fuc-(1->3)]-beta-D-GlcNAc derivative + GDP-beta-L-fucose => an alpha-Neu5Ac-(2->3)-beta-D-Gal-(1->4)-[alpha-L-Fuc-(1->3)]-beta-D-GlcNAc-(1->3)-beta-D-Gal-(1->4)-[alpha-L-Fuc-(1->3)]-beta-D-GlcNAc derivative + GDP + H(+) [RHEA:52864]
  an alpha-Neu5Ac-(2->3)-beta-D-Gal-(1->4)-beta-D-GlcNAc6S derivative + GDP-beta-L-fucose => an alpha-Neu5Ac-(2->3)-beta-D-Gal-(1->4)-[alpha-L-Fuc-(1->3)]-beta-D-GlcNAc6S derivative + GDP + H(+) [RHEA:62004]
  alpha-Neu5Ac-(2->3)-beta-D-Gal-(1->4)-beta-D-GlcNAc-(1->3)-beta-D-Gal-(1->4)-D-Glc + GDP-beta-L-fucose => alpha-Neu5Ac-(2->3)-beta-D-Gal-(1->4)-[alpha-L-Fuc-(1->3)]-beta-D-GlcNAc-(1->3)-beta-D-Gal-(1->4)-D-Glc + GDP + H(+) [RHEA:62008]
  alpha-Neu5Ac-(2->3)-beta-D-Gal-(1->4)-beta-D-GlcNAc-(1->3)-beta-D-Gal-(1->4)-[alpha-L-Fuc-(1->3)]-beta-D-GlcNAc-(1->3)-beta-D-Gal-(1->4)-beta-D-GlcNAc + GDP-beta-L-fucose => alpha-Neu5Ac-(2->3)-beta-D-Gal-(1->4)-[alpha-L-Fuc-(1->3)]-beta-D-GlcNAc-(1->3)-beta-D-Gal-(1->4)-[alpha-L-Fuc-(1->3)]-beta-D-GlcNAc-(1->3)-beta-D-Gal-(1->4)-beta-D-GlcNAc + GDP + H(+) [RHEA:62060]
  alpha-Neu5Ac-(2->3)-beta-D-Gal-(1->4)-beta-D-GlcNAc-(1->3)-beta-D-Gal-(1->4)-beta-D-GlcNAc-(1->3)-beta-D-Gal-(1->4)-beta-D-GlcNAc + GDP-beta-L-fucose => alpha-Neu5Ac-(2->3)-beta-D-Gal-(1->4)-[alpha-L-Fuc-(1->3)]-beta-D-GlcNAc-(1->3)-beta-D-Gal-(1->4)-beta-D-GlcNAc-(1->3)-beta-D-Gal-(1->4)-beta-D-GlcNAc + GDP + H(+) [RHEA:62056]
  Regulation: Inhibited by NaCl. Inhibited by GDP in a concentration dependent manner, with an IC(50) value of 93 uM. Also inhibited by GMP and GTP. Inhibited by N-ethylmaleimide. Activated by poly(ethylene glycol) by enhancing the thermal stability of FUT7. Activated by Mn2+, Ca2+, and Mg2+. Both panosialin A and B inhibit activity with IC(50) values of 4.8 and 5.3 ug/ml, respectively. Inhibited by gallic acid (GA) and (-)-epigallocatechin gallate (EGCG) in a time-dependent and irreversible manner with IC(50) values of 60 and 700 nM, respectively.
  Location: Membrane; Single-pass membrane protein
  Function: Catalyzes the transfer of L-fucose, from a guanosine diphosphate-beta-L-fucose, to the N-acetyl glucosamine (GlcNAc) of a distal alpha2,3 sialylated lactosamine unit of a glycoprotein or a glycolipid-linked sialopolylactosamines chain through an alpha-1,3 glycosidic linkage and participates in the final fucosylation step in the biosynthesis of the sialyl Lewis X (sLe(x)), a carbohydrate involved in cell and matrix adhesion during leukocyte trafficking and fertilization (PubMed:22909383). In vitro, also synthesizes sialyl-dimeric-Lex structures, from VIM-2 structures and both di-fucosylated and trifucosylated structures from mono-fucosylated precursors. However does not catalyze alpha 1-3 fucosylation when an internal alpha 1-3 fucosylation is present in polylactosamine chain and the fucosylation rate of the internal GlcNAc residues is reduced once fucose has been added to the distal GlcNAc. Also catalyzes the transfer of a fucose from GDP-beta-fucose to the 6-sulfated a(2,3)sialylated substrate to produce 6-sulfo sLex mediating significant L-selectin-dependent cell adhesion. Through sialyl-Lewis(x) biosynthesis, can control SELE- and SELP-mediated cell adhesion with leukocytes and allows leukocytes tethering and rolling along the endothelial tissue thereby enabling the leukocytes to accumulate at a site of inflammation. May enhance embryo implantation through sialyl Lewis X (sLeX)-mediated adhesion of embryo cells to endometrium. May affect insulin signaling by up-regulating the phosphorylation and expression of some signaling molecules involved in the insulin-signaling pathway through SLe(x) which is present on the glycans of the INSRR alpha subunit (By similarity).
  Evidence for the pathway: by similarity
Member: Alpha-(1,6)-fucosyltransferase, gene FUT8, UniProt Q9N0W2, EC 2.4.1.68
  N(4)-{beta-D-GlcNAc-(1->2)-alpha-D-Man-(1->3)-[beta-D-GlcNAc-(1->2)-alpha-D-Man-(1->6)]-beta-D-Man-(1->4)-beta-D-GlcNAc-(1->4)-beta-D-GlcNAc}-L-asparaginyl-[protein] + GDP-beta-L-fucose => an N(4)-{beta-D-GlcNAc-(1->2)-alpha-D-Man-(1->3)-[beta-D-GlcNAc-(1->2)-alpha-D-Man-(1->6)]-beta-D-Man-(1->4)-beta-D-GlcNAc-(1->4)-[alpha-L-Fuc-(1->6)]-beta-D-GlcNAc}-L-asparaginyl-[protein] + GDP + H(+) [RHEA:12985]
  an N(4)-{beta-D-GlcNAc-(1->2)-alpha-D-Man-(1->3)-[alpha-D-Man-(1->6)]-beta-D-Man-(1->4)-beta-D-GlcNAc-(1->4)-beta-D-GlcNAc}-L-asparaginyl-[protein] + GDP-beta-L-fucose => an N(4)-{beta-D-GlcNAc-(1->2)-alpha-D-Man-(1->3)-[alpha-D-Man-(1->6)]-beta-D-Man-(1->4)-beta-D-GlcNAc-(1->4)-[alpha-L-Fuc-(1->6)]-beta-D-GlcNAc}-L-asparaginyl-[protein] + GDP + H(+) [RHEA:84135]
  Location: Golgi apparatus, Golgi stack membrane; Single-pass type II membrane protein
  Function: Catalyzes the addition of fucose in alpha 1-6 linkage to the first GlcNAc residue, next to the peptide chains in N-glycans. Fucosylates the reducing GlcNAc residue in complex-type N-glycans attached on the fragment crystallizable (Fc) of IgGs. Fully converts Fc glycoforms containing one or two terminal GlcNAc moieties (G0-GlcNAc and G0).
  Evidence for the pathway: by similarity
Member: 4-galactosyl-N-acetylglucosaminide 3-alpha-L-fucosyltransferase 9, gene FUT9, UniProt Q8HZR2, EC 2.4.1.152
  a beta-D-galactosyl-(1->4)-N-acetyl-beta-D-glucosaminyl derivative + GDP-beta-L-fucose => a beta-D-galactosyl-(1->4)-[alpha-L-fucosyl-(1->3)]-N-acetyl-beta-D-glucosaminyl derivative + GDP + H(+) [RHEA:14257]
  an alpha-Neu5Ac-(2->3)-beta-D-Gal-(1->4)-beta-D-GlcNAc-(1->3)-beta-D-Gal-(1->4)-beta-D-GlcNAc derivative + GDP-beta-L-fucose => an alpha-Neu5Ac-(2->3)-beta-D-Gal-(1->4)-beta-D-GlcNAc-(1->3)-beta-D-Gal-(1->4)-[alpha-L-Fuc-(1->3)]-beta-D-GlcNAc derivative + GDP + H(+) [RHEA:68044]
  alpha-N-glycoloylneuraminosyl-(2->3)-beta-D-galactosyl-(1->4)-N-acetyl-beta-D-glucosaminyl-(1->3)-beta-D-galactosyl-(1->4)-N-acetyl-beta-D-glucosaminyl-(1->3)-beta-D-galactosyl-(1->4)-beta-D-glucosyl-(1<->1')-ceramide + GDP-beta-L-fucose => alpha-N-glycoloylneuraminosyl-(2->3)-beta-D-galactosyl-(1->4)-N-acetyl-beta-D-glucosaminyl-(1->3)-beta-D-galactosyl-(1->4)-[alpha-L-fucosyl-(1->3)]-N-acetyl-beta-D-glucosaminyl-(1->3)-beta-D-galactosyl-(1->4)-beta-D-glucosyl-(1<->1')-ceramide + GDP + H(+) [RHEA:48388]
  alpha-D-galactosyl-(1->3)-beta-D-galactosyl-(1->4)-N-acetyl-beta-D-glucosaminyl-(1->3)-beta-D-galactosyl-(1->4)-beta-D-glucosyl-(1<->1')-ceramide + GDP-beta-L-fucose => a neolactoside IV(3)-alpha-Gal,III(3)-alpha-Fuc-nLc4Cer + GDP + H(+) [RHEA:48380]
  a neolactoside nLc4Cer + GDP-beta-L-fucose => a neolactoside III(3)-alpha-Fuc-nLc4Cer + GDP + H(+) [RHEA:48376]
  an N-acetyl-alpha-neuraminyl-(2->3)-beta-D-galactosyl-(1->4)-N-acetyl-beta-D-glucosaminyl derivative + GDP-beta-L-fucose => an alpha-Neu5Ac-(2->3)-beta-D-Gal-(1->4)-[alpha-L-Fuc-(1->3)]-beta-D-GlcNAc derivative + GDP + H(+) [RHEA:56076]
  beta-D-Gal-(1->4)-beta-D-GlcNAc-(1->3)-beta-D-Gal-(1->4)-D-Glc + GDP-beta-L-fucose => beta-D-Gal-(1->4)-[alpha-L-Fuc-(1->3)]-beta-D-GlcNAc-(1->3)-beta-D-Gal-(1->4)-D-Glc + GDP + H(+) [RHEA:77187]
  an alpha-L-Fuc-(1->2)-beta-D-Gal-(1->4)-beta-D-GlcNAc derivative + GDP-beta-L-fucose => an alpha-L-Fuc-(1->2)-beta-D-Gal-(1->4)-[alpha-L-Fuc-(1->3)]-beta-D-GlcNAc derivative + GDP + H(+) [RHEA:77191]
  Regulation: Activated by Mn2+.
  Location: Golgi apparatus, trans-Golgi network membrane; Single-pass type II membrane protein. Golgi apparatus membrane
  Evidence for the pathway: by similarity
Member: Polypeptide N-acetylgalactosaminyltransferase 1, gene GALNT1, UniProt Q07537, EC 2.4.1.41
  L-seryl-[protein] + UDP-N-acetyl-alpha-D-galactosamine = a 3-O-[N-acetyl-alpha-D-galactosaminyl]-L-seryl-[protein] + UDP + H(+) [RHEA:23956] PMID:3082881, PMID:7685345
  L-threonyl-[protein] + UDP-N-acetyl-alpha-D-galactosamine = a 3-O-[N-acetyl-alpha-D-galactosaminyl]-L-threonyl-[protein] + UDP + H(+) [RHEA:52424] PMID:3082881, PMID:7685345
  Cofactors: Mn(2+)
  Location: [Polypeptide N-acetylgalactosaminyltransferase 1]: Golgi apparatus, Golgi stack membrane; Single-pass type II membrane protein. [Polypeptide N-acetylgalactosaminyltransferase 1 soluble form]: Secreted
  Function: Catalyzes the initial reaction in O-linked oligosaccharide biosynthesis, the transfer of an N-acetyl-D-galactosamine residue to a serine or threonine residue on the protein receptor (PubMed:3082881, PubMed:7685345). Has a broad spectrum of substrates such as apomucin-, MUC5AC-, MUC1- and MUC2-derived peptides (By similarity).
  Evidence for the pathway: experimental (PMID:3082881, PMID:7685345)
Member: Polypeptide N-acetylgalactosaminyltransferase 6, gene GALNT6, UniProt Q5EA41, EC 2.4.1.41
  L-seryl-[protein] + UDP-N-acetyl-alpha-D-galactosamine = a 3-O-[N-acetyl-alpha-D-galactosaminyl]-L-seryl-[protein] + UDP + H(+) [RHEA:23956]
  L-threonyl-[protein] + UDP-N-acetyl-alpha-D-galactosamine = a 3-O-[N-acetyl-alpha-D-galactosaminyl]-L-threonyl-[protein] + UDP + H(+) [RHEA:52424]
  Cofactors: Mn(2+)
  Location: Golgi apparatus membrane; Single-pass type II membrane protein
  Function: Catalyzes the initial reaction in O-linked oligosaccharide biosynthesis, the transfer of an N-acetyl-D-galactosamine residue to a serine or threonine residue on the protein receptor. May participate in synthesis of oncofetal fibronectin. Has activity toward MUC1A, MUC2, EA2 and fibronectin peptides (By similarity).
Member: Beta-1,3-galactosyl-O-glycosyl-glycoprotein beta-1,6-N-acetylglucosaminyltransferase, gene GCNT1, UniProt Q92180, EC 2.4.1.102
  a 3-O-[beta-D-galactosyl-(1->3)-N-acetyl-alpha-D-galactosaminyl]-L-seryl-[protein] + UDP-N-acetyl-alpha-D-glucosamine => 3-O-{beta-D-galactosyl-(1->3)-[N-acetyl-beta-D-glucosaminyl-(1->6)]-N-acetyl-alpha-D-galactosaminyl}-L-seryl-[protein] + UDP + H(+) [RHEA:56212] PMID:9490652
  a 3-O-[beta-D-galactosyl-(1->3)-N-acetyl-alpha-D-galactosaminyl]-L-threonyl-[protein] + UDP-N-acetyl-alpha-D-glucosamine => a 3-O-{beta-D-galactosyl-(1->3)-[N-acetyl-beta-D-glucosaminyl-(1->6)]-N-acetyl-alpha-D-galactosaminyl}-L-threonyl-[protein] + UDP + H(+) [RHEA:56216] PMID:9490652
  a globoside GalGb4Cer + UDP-N-acetyl-alpha-D-glucosamine => a globoside GlcNAc-(beta1->6)-GalGb4Cer + UDP + H(+) [RHEA:56900]
  a ganglioside GA1 + UDP-N-acetyl-alpha-D-glucosamine => a ganglioside beta-D-GlcNAc-(1->6)-GA1 + UDP + H(+) [RHEA:69691]
  Location: Golgi apparatus membrane; Single-pass type II membrane protein
  Evidence for the pathway: by similarity
Member: Beta-1,3-galactosyl-O-glycosyl-glycoprotein beta-1,6-N-acetylglucosaminyltransferase 3, gene GCNT3, UniProt Q7YQE1, EC 2.4.1.102, 2.4.1.148, 2.4.1.150
  a 3-O-[beta-D-galactosyl-(1->3)-N-acetyl-alpha-D-galactosaminyl]-L-seryl-[protein] + UDP-N-acetyl-alpha-D-glucosamine = 3-O-{beta-D-galactosyl-(1->3)-[N-acetyl-beta-D-glucosaminyl-(1->6)]-N-acetyl-alpha-D-galactosaminyl}-L-seryl-[protein] + UDP + H(+) [RHEA:56212]
  a 3-O-[beta-D-galactosyl-(1->3)-N-acetyl-alpha-D-galactosaminyl]-L-threonyl-[protein] + UDP-N-acetyl-alpha-D-glucosamine = a 3-O-{beta-D-galactosyl-(1->3)-[N-acetyl-beta-D-glucosaminyl-(1->6)]-N-acetyl-alpha-D-galactosaminyl}-L-threonyl-[protein] + UDP + H(+) [RHEA:56216]
  a beta-D-Gal-(1->4)-beta-D-GlcNAc-(1->3)-beta-D-Gal-(1->4)-beta-D-GlcNAc derivative + UDP-N-acetyl-alpha-D-glucosamine = a beta-D-Gal-(1->4)-beta-D-GlcNAc-(1->3)-[beta-D-GlcNAc-(1->6)]-beta-D-Gal-(1->4)-N-acetyl-beta-D-GlcNAc derivative + UDP + H(+) [RHEA:54820]
  3-O-[N-acetyl-beta-D-glucosaminyl-(1->3)-N-acetyl-alpha-D-galactosaminyl]-L-seryl-[protein] + UDP-N-acetyl-alpha-D-glucosamine = 3-O-[N-acetyl-beta-D-glucosaminyl-(1->3)-[N-acetyl-beta-D-glucosaminyl-(1->6)]-N-acetyl-alpha-D-galactosaminyl]-L-seryl-[protein] + UDP + H(+) [RHEA:56188]
  a 3-O-[N-acetyl-beta-D-glucosaminyl-(1->3)-N-acetyl-alpha-D-galactosaminyl]-L-threonyl-[protein] + UDP-N-acetyl-alpha-D-glucosamine = 3-O-[N-acetyl-beta-D-glucosaminyl-(1->3)-[N-acetyl-beta-D-glucosaminyl-(1->6)]-N-acetyl-alpha-D-galactosaminyl]-L-threonyl-[protein] + UDP + H(+) [RHEA:56192]
  Location: Golgi apparatus membrane; Single-pass type II membrane protein
Member: N-acetyllactosaminide alpha-1,3-galactosyltransferase, gene GGTA1, UniProt P14769, EC 2.4.1.87
  a beta-D-galactosyl-(1->4)-N-acetyl-beta-D-glucosaminyl derivative + UDP-alpha-D-galactose = an alpha-D-galactosyl-(1->3)-beta-D-galactosyl-(1->4)-N-acetyl-beta-D-glucosaminyl derivative + UDP + H(+) [RHEA:13013] PMID:11592969, PMID:12011052
  Cofactors: Mn(2+)
  Location: Golgi apparatus, Golgi stack membrane; Single-pass type II membrane protein
  Evidence for the pathway: curator inference
Member: Dolichyl-diphosphooligosaccharide--protein glycosyltransferase subunit KCP2, gene KRTCAP2, UniProt A6QQ59
  Location: Endoplasmic reticulum membrane; Multi-pass membrane protein
  Function: Subunit of STT3A-containing oligosaccharyl transferase (OST-A) complex that catalyzes the initial transfer of a defined glycan (Glc(3)Man(9)GlcNAc(2) in eukaryotes) from the lipid carrier dolichol-pyrophosphate to an asparagine residue within an Asn-Xaa-Ser/Thr consensus motif in nascent polypeptide chains, the first step in protein N-glycosylation. N-glycosylation occurs cotranslationally and the complex associates with the Sec61 complex at the channel-forming translocon complex that mediates protein translocation across the endoplasmic reticulum (ER). Within the OST-A complex, acts as an adapter that anchors the OST-A complex to the Sec61 complex. May be involved in N-glycosylation of APP (amyloid-beta precursor protein). Can modulate gamma-secretase cleavage of APP by enhancing endoprotelysis of PSEN1.
  Evidence for the pathway: by similarity
Member: Alpha-1,3-mannosyl-glycoprotein 4-beta-N-acetylglucosaminyltransferase A, gene MGAT4A, UniProt O77836, EC 2.4.1.145
  N(4)-{beta-D-GlcNAc-(1->2)-alpha-D-Man-(1->3)-[beta-D-GlcNAc-(1->2)-alpha-D-Man-(1->6)]-beta-D-Man-(1->4)-beta-D-GlcNAc-(1->4)-beta-D-GlcNAc}-L-asparaginyl-[protein] + UDP-N-acetyl-alpha-D-glucosamine => N(4)-{beta-D-GlcNAc-(1->2)-[beta-D-GlcNAc-(1->4)]-alpha-D-Man-(1->3)-[beta-D-GlcNAc-(1->2)-alpha-D-Man-(1->6)]-beta-D-Man-(1->4)-beta-D-GlcNAc-(1->4)-beta-D-GlcNAc}-L-asparaginyl-[protein] + UDP + H(+) [RHEA:16057] PMID:9278430, PMID:9565571
  an N(4)-{beta-D-GlcNAc-(1->2)-alpha-D-Man-(1->3)-[alpha-D-Man-(1->6)]-beta-D-Man-(1->4)-beta-D-GlcNAc-(1->4)-beta-D-GlcNAc}-L-asparaginyl-[protein] + UDP-N-acetyl-alpha-D-glucosamine => an N(4)-{beta-D-GlcNAc-(1->2)-[beta-D-GlcNAc-(1->4)]-alpha-D-Man-(1->3)-[alpha-D-Man-(1->6)]-beta-D-Man-(1->4)-beta-D-GlcNAc-(1->4)-beta-D-GlcNAc}-L-asparaginyl-[protein] + UDP + H(+) [RHEA:69615] PMID:9278430
  an N(4)-{beta-D-GlcNAc-(1->2)-alpha-D-Man-(1->3)-[beta-D-GlcNAc-(1->2)-[beta-D-GlcNAc-(1->6)]-alpha-D-Man-(1->6)]-beta-D-Man-(1->4)-beta-D-GlcNAc-(1->4)-beta-D-GlcNAc}-L-asparaginyl-[protein] + UDP-N-acetyl-alpha-D-glucosamine => an N(4)-{beta-D-GlcNAc-(1->2)-[beta-D-GlcNAc-(1->4)]-alpha-D-Man-(1->3)-[beta-D-GlcNAc-(1->2)-[beta-D-GlcNAc-(1->6)]-alpha-D-Man-(1->6)]-beta-D-Man-(1->4)-beta-D-GlcNAc-(1->4)-beta-D-GlcNAc}-L-asparaginyl-[protein] + UDP + H(+) [RHEA:69619] PMID:9278430
  an N(4)-{beta-D-GlcNAc-(1->2)-alpha-D-Man-(1->3)-[beta-D-GlcNAc-(1->2)-alpha-D-Man-(1->6)]-beta-D-Man-(1->4)-beta-D-GlcNAc-(1->4)-[alpha-L-Fuc-(1->6)]-beta-D-GlcNAc}-L-asparaginyl-[protein] + UDP-N-acetyl-alpha-D-glucosamine => N(4)-{beta-D-GlcNAc-(1->2)-[beta-D-GlcNAc-(1->4)]-alpha-D-Man-(1->3)-[beta-D-GlcNAc-(1->2)-alpha-D-Man-(1->6)]-beta-D-Man-(1->4)-beta-D-GlcNAc-(1->4)-[alpha-L-Fuc-(1->6)]-beta-D-GlcNAc}-asparaginyl-[protein] + UDP + H(+) [RHEA:69623]
  an N(4)-{beta-D-GlcNAc-(1->2)-alpha-D-Man-(1->3)-[beta-D-Gal-(1->4)-beta-D-GlcNAc-(1->2)-alpha-D-Man-(1->6)]-beta-D-Man-(1->4)-beta-D-GlcNAc-(1->4)-beta-D-GlcNAc}-L-asparaginyl-[protein] + UDP-N-acetyl-alpha-D-glucosamine => an N(4)-{beta-D-GlcNAc-(1->2)-[beta-D-GlcNAc-(1->4)]-alpha-D-Man-(1->3)-[beta-D-Gal-(1->4)-beta-D-GlcNAc-(1->2)-alpha-D-Man-(1->6)]-beta-D-Man-(1->4)-beta-D-GlcNAc-(1->4)-beta-D-GlcNAc}-L-asparaginyl-[protein] + UDP + H(+) [RHEA:69627]
  N(4)-{beta-D-GlcNAc-(1->2)-alpha-D-Man-(1->3)-[alpha-D-Man-(1->3)-{alpha-D-Man-(1->6)}-alpha-D-Man-(1->6)]-beta-D-Man-(1->4)-beta-D-GlcNAc-(1->4)-beta-D-GlcNAc}-asparaginyl-[protein] + UDP-N-acetyl-alpha-D-glucosamine => N(4)-{beta-D-GlcNAc-(1->2)-[beta-D-GlcNAc-(1->4)]-alpha-D-Man-(1->3)-[alpha-D-Man-(1->3)-{alpha-D-Man-(1->6)}-alpha-D-Man-(1->6)]-beta-D-Man-(1->4)-beta-D-GlcNAc-(1->4)-beta-D-GlcNAc}-asparaginyl-[protein] + UDP + H(+) [RHEA:69631]
  N(4)-{beta-D-GlcNAc-(1->2)-alpha-D-Man-(1->3)-beta-D-Man-(1->4)-beta-D-GlcNAc-(1->4)-beta-D-GlcNAc}-asparaginyl-[protein] + UDP-N-acetyl-alpha-D-glucosamine => N(4)-{beta-D-GlcNAc-(1->2)-[beta-D-GlcNAc-(1->4)]-alpha-D-Man-(1->3)-beta-D-Man-(1->4)-beta-D-GlcNAc-(1->4)-beta-D-GlcNAc}-asparaginyl-[protein] + UDP + H(+) [RHEA:69635]
  Cofactors: a divalent metal cation
  Regulation: Inhibited by UDP.
  Location: Golgi apparatus membrane; Single-pass type II membrane protein. [Alpha-1,3-mannosyl-glycoprotein 4-beta-N-acetylglucosaminyltransferase A soluble form]: Secreted
  Evidence for the pathway: experimental (PMID:9278430, PMID:9565571)
Member: N-acetylglucosamine-1-phosphodiester alpha-N-acetylglucosaminidase, gene NAGPA, UniProt P68827, EC 3.1.4.45
  N(4)-[6-(N-acetyl-alpha-D-glucosaminyl-1-phospho)-alpha-D-mannosyl-(1->2)-alpha-D-mannosyl-(glycan)]-L-asparaginyl-[protein] + H2O = N(4)-[6-phospho-alpha-D-mannosyl-(1->2)-alpha-D-mannosyl-(glycan)]-L-asparaginyl-[protein] + N-acetyl-D-glucosamine + H(+) [RHEA:24372]
  Location: Golgi apparatus, Golgi stack membrane; Single-pass type I membrane protein. Golgi apparatus, trans-Golgi network
  Function: Catalyzes the second step in the formation of the mannose 6-phosphate targeting signal on lysosomal enzyme oligosaccharides by removing GlcNAc residues from GlcNAc-alpha-P-mannose moieties, which are formed in the first step. Also hydrolyzes UDP-GlcNAc, a sugar donor for Golgi N-acetylglucosaminyltransferases.
Member: Oligosaccharyltransferase complex subunit OSTC, gene OSTC, UniProt Q2KID7
  Location: Endoplasmic reticulum. Membrane; Multi-pass membrane protein
  Function: Subunit of STT3A-containing oligosaccharyl transferase (OST-A) complex that catalyzes the initial transfer of a defined glycan (Glc(3)Man(9)GlcNAc(2) in eukaryotes) from the lipid carrier dolichol-pyrophosphate to an asparagine residue within an Asn-Xaa-Ser/Thr consensus motif in nascent polypeptide chains, the first step in protein N-glycosylation. N-glycosylation occurs cotranslationally and the complex associates with the Sec61 complex at the channel-forming translocon complex that mediates protein translocation across the endoplasmic reticulum (ER). Within the OST-A complex, acts as an adapter that anchors the OST-A complex to the Sec61 complex. May be involved in N-glycosylation of APP (amyloid-beta precursor protein). Can modulate gamma-secretase cleavage of APP by enhancing endoprotelysis of PSEN1.
  Evidence for the pathway: by similarity
Member: GDP-fucose protein O-fucosyltransferase 3, gene POFUT3, UniProt Q6A198, EC 2.4.1.221, 2.4.1.-
  L-threonyl-[protein] + GDP-beta-L-fucose => 3-O-(alpha-L-fucosyl)-L-threonyl-[protein] + GDP + H(+) [RHEA:70491]
  L-seryl-[protein] + GDP-beta-L-fucose => 3-O-(alpha-L-fucosyl)-L-seryl-[protein] + GDP + H(+) [RHEA:63644]
  Location: Endoplasmic reticulum membrane; Single-pass type II membrane protein
  Evidence for the pathway: by similarity
Member: Protein O-glucosyltransferase 1, gene POGLUT1, UniProt Q5E9Q1, EC 2.4.1.376, 2.4.2.63
  L-seryl-[EGF-like domain protein] + UDP-alpha-D-xylose = 3-O-(beta-D-xylosyl)-L-seryl-[EGF-like domain protein] + UDP + H(+) [RHEA:62016]
  L-seryl-[EGF-like domain protein] + UDP-alpha-D-glucose = 3-O-(beta-D-glucosyl)-L-seryl-[EGF-like domain protein] + UDP + H(+) [RHEA:58116]
  Location: Endoplasmic reticulum lumen
  Evidence for the pathway: by similarity
Member: Protein O-linked-mannose beta-1,2-N-acetylglucosaminyltransferase 1, gene POMGNT1, UniProt Q5EAB6, EC 2.4.1.-
  3-O-(alpha-D-mannosyl)-L-threonyl-[protein] + UDP-N-acetyl-alpha-D-glucosamine = 3-O-(N-acetyl-beta-D-glucosaminyl-(1->2)-alpha-D-mannosyl)-L-threonyl-[protein] + UDP + H(+) [RHEA:54128]
  Cofactors: Mn(2+)
  Location: Golgi apparatus membrane; Single-pass type II membrane protein
  Evidence for the pathway: by similarity
Member: Protein O-linked-mannose beta-1,4-N-acetylglucosaminyltransferase 2, gene POMGNT2, UniProt Q5NDF2, EC 2.4.1.312
  3-O-(alpha-D-mannosyl)-L-threonyl-[protein] + UDP-N-acetyl-alpha-D-glucosamine = 3-O-(N-acetyl-beta-D-glucosaminyl-(1->4)-alpha-D-mannosyl)-L-threonyl-[protein] + UDP + H(+) [RHEA:37663]
  Location: Endoplasmic reticulum membrane; Single-pass type II membrane protein
  Function: O-linked mannose beta-1,4-N-acetylglucosaminyltransferase that transfers UDP-N-acetyl-D-glucosamine to the 4-position of the mannose to generate N-acetyl-D-glucosamine-beta-1,4-O-D-mannosylprotein. Involved in the biosynthesis of the phosphorylated O-mannosyl trisaccharide (N-acetylgalactosamine-beta-3-N-acetylglucosamine-beta-4-(phosphate-6-)mannose), a carbohydrate structure present in alpha-dystroglycan (DAG1), which is required for binding laminin G-like domain-containing extracellular proteins with high affinity (By similarity).
  Evidence for the pathway: by similarity
Member: Dolichyl-diphosphooligosaccharide--protein glycosyltransferase subunit 2, gene RPN2, UniProt Q3SZI6
  Location: Endoplasmic reticulum. Endoplasmic reticulum membrane; Multi-pass membrane protein
  Function: Subunit of the oligosaccharyl transferase (OST) complex that catalyzes the initial transfer of a defined glycan (Glc(3)Man(9)GlcNAc(2) in eukaryotes) from the lipid carrier dolichol-pyrophosphate to an asparagine residue within an Asn-Xaa-Ser/Thr consensus motif in nascent polypeptide chains, the first step in protein N-glycosylation. N-glycosylation occurs cotranslationally and the complex associates with the Sec61 complex at the channel-forming translocon complex that mediates protein translocation across the endoplasmic reticulum (ER). All subunits are required for a maximal enzyme activity.
  Evidence for the pathway: by similarity
Member: Galactoside 2-alpha-L-fucosyltransferase SEC1, gene SEC1, UniProt Q9TTY3, EC 2.4.1.-
  a ganglioside GM1 + GDP-beta-L-fucose => a ganglioside Fuc-GM1 + GDP + H(+) [RHEA:48292] PMID:10814703
  Location: Golgi apparatus, Golgi stack membrane; Single-pass type II membrane protein
Member: Alpha-N-acetylneuraminide alpha-2,8-sialyltransferase, gene ST8SIA1, UniProt Q6ZXD2, EC 2.4.3.8
  an N-acetyl-alpha-neuraminyl-(2->3)-beta-D-galactosyl derivative + CMP-N-acetyl-beta-neuraminate = an N-acetyl-alpha-neuraminyl-(2->8)-N-acetyl-alpha-neuraminyl-(2->3)-beta-D-galactosyl derivative + CMP + H(+) [RHEA:19313]
  a ganglioside GM3 (d18:1(4E)) + CMP-N-acetyl-beta-neuraminate => a ganglioside GD3 (d18:1(4E)) + CMP + H(+) [RHEA:41760]
  a ganglioside GD3 (d18:1(4E)) + CMP-N-acetyl-beta-neuraminate => a ganglioside GT3 (d18:1(4E)) + CMP + H(+) [RHEA:41764]
  a ganglioside GD1a (d18:1(4E)) + CMP-N-acetyl-beta-neuraminate => a ganglioside GT1a (d18:1(4E)) + CMP + H(+) [RHEA:41768]
  a ganglioside GT1b (d18:1(4E)) + CMP-N-acetyl-beta-neuraminate => a ganglioside GQ1b (d18:1(4E)) + CMP + H(+) [RHEA:41772]
  a ganglioside GM1b (d18:1(4E)) + CMP-N-acetyl-beta-neuraminate => a ganglioside GD1c (d18:1(4E)) + CMP + H(+) [RHEA:47576]
  a ganglioside GD3 + CMP-N-acetyl-beta-neuraminate => a ganglioside GT3 + CMP + H(+) [RHEA:77295]
  [alpha-N-acetylneuraminyl-(2->8)](n)-alpha-N-acetylneuraminyl-(2->8)-alpha-N-acetylneuraminyl-(2->3)-beta-D-galactosyl-(1->4)-beta-D-glucosyl-(1<->1)-ceramide + CMP-N-acetyl-beta-neuraminate => [alpha-N-acetylneuraminyl-(2->8)](n+1)-alpha-N-acetylneuraminyl-(2->8)-alpha-N-acetylneuraminyl-(2->3)-beta-D-galactosyl-(1->4)-beta-D-glucosyl-(1<->1)-ceramide + CMP + H(+) [RHEA:77371]
  Location: Golgi apparatus membrane; Single-pass type II membrane protein
Member: Dolichyl-diphosphooligosaccharide--protein glycosyltransferase subunit STT3A, gene STT3A, UniProt Q2KJI2, EC 2.4.99.18
  a di-trans,poly-cis-dolichyl diphosphooligosaccharide + L-asparaginyl-[protein] = N(4)-(oligosaccharide-(1->4)-N-acetyl-beta-D-glucosaminyl-(1->4)-N-acetyl-beta-D-glucosaminyl)-L-asparaginyl-[protein] + a di-trans,poly-cis-dolichyl diphosphate + H(+) [RHEA:22980]
  Cofactors: Mg(2+), Mn(2+)
  Location: Endoplasmic reticulum membrane; Multi-pass membrane protein
  Function: Catalytic subunit of the oligosaccharyl transferase (OST) complex that catalyzes the initial transfer of a defined glycan (Glc(3)Man(9)GlcNAc(2) in eukaryotes) from the lipid carrier dolichol-pyrophosphate to an asparagine residue within an Asn-Xaa-Ser/Thr consensus motif in nascent polypeptide chains, the first step in protein N-glycosylation. N-glycosylation occurs cotranslationally and the complex associates with the Sec61 complex at the channel-forming translocon complex that mediates protein translocation across the endoplasmic reticulum (ER). All subunits are required for a maximal enzyme activity. This subunit contains the active site and the acceptor peptide and donor lipid-linked oligosaccharide (LLO) binding pockets. STT3A is present in the majority of OST complexes and mediates cotranslational N-glycosylation of most sites on target proteins, while STT3B-containing complexes are required for efficient post-translational glycosylation and mediate glycosylation of sites that have been skipped by STT3A. STT3A-containing OST-A complex is also required to prevent hyperglycosylation of some target proteins by preventing glycosylation of facultative sites before folding of target proteins is completed.
  Evidence for the pathway: by similarity
Member: Dolichyl-diphosphooligosaccharide--protein glycosyltransferase subunit TMEM258, gene TMEM258, UniProt Q32P84
  Location: Membrane; Multi-pass membrane protein. Endoplasmic reticulum. Cytoplasm
  Function: Subunit of the oligosaccharyl transferase (OST) complex that catalyzes the initial transfer of a defined glycan (Glc(3)Man(9)GlcNAc(2) in eukaryotes) from the lipid carrier dolichol-pyrophosphate to an asparagine residue within an Asn-Xaa-Ser/Thr consensus motif in nascent polypeptide chains, the first step in protein N-glycosylation (By similarity). N-glycosylation occurs cotranslationally and the complex associates with the Sec61 complex at the channel-forming translocon complex that mediates protein translocation across the endoplasmic reticulum (ER). All subunits are required for a maximal enzyme activity (By similarity). Involved in ER homeostasis in the colonic epithelium (By similarity).
  Evidence for the pathway: by similarity
Member: Dolichyl-diphosphooligosaccharide--protein glycosyltransferase subunit TUSC3, gene TUSC3, UniProt Q32L57
  Location: Endoplasmic reticulum membrane; Multi-pass membrane protein
  Function: Acts as accessory component of the N-oligosaccharyl transferase (OST) complex which catalyzes the transfer of a high mannose oligosaccharide from a lipid-linked oligosaccharide donor to an asparagine residue within an Asn-Xaa-Ser/Thr consensus motif in nascent polypeptide chains. Involved in N-glycosylation of STT3B-dependent substrates. Specifically required for the glycosylation of a subset of acceptor sites that are near cysteine residues; in this function seems to act redundantly with MAGT1. In its oxidized form proposed to form transient mixed disulfides with a glycoprotein substrate to facilitate access of STT3B to the unmodified acceptor site. Also has oxidoreductase-independent functions in the STT3B-containing OST complex possibly involving substrate recognition. Could indirectly play a role in Mg(2+) transport.

Pathway: protein glycosylation (protein modification) in Bos taurus (Bovine). (part 2 of 2)
